SLC25A1 (solute carrier family 25 (mitochondrial carrier; citrate transporter), member 1)
Signalling relations curated in SPIKE. Organism: Homo sapiens.

- Upstream: SP1 activates (+) SLC25A1 by transcription regulation [Iacobazzi 2008, PMID 18706393]
- Interacts with: HLA-B (Y2H) [PMID 17145710, 17353931]; CASP4 (Y2H) [PMID 17145710]; VCL (IP) [PMID 16189514]; MAGED1 (Y2H) [PMID 17145710, 17353931]; TNFRSF1B (Y2H) [PMID 14743216, 17145710]